Organism: Homo sapiens

Steps (the source gives no order):

Step 1. CYP4F8 19-hydroxylates PGH2
Equation: NADPH + H+ + O2 + PGH2 → NADP+ + H2O + 19OH-PGH2
Location: endoplasmic reticulum lumen
Enzyme or catalyst: Cytochrome P450 (CYP4F8 based) [endoplasmic reticulum membrane], monooxygenase activity
19-hydroxyprostaglandins E1 and E2 (19OH-PGE1 and 2) are major components of human seminal fluid. The initial step in their formation is the 19-hydroxylation of prostaglandin H1 and H2 (PGH1 and 2). CYP4F8 performs this initial conversion (Bylund et al. 1999, 2000). The example of PGH2 is used here.
Where:
  PGH2 = prostaglandin H2(1-)
  19OH-PGH2 = 19-hydroxyprostaglandin H2
  Cytochrome P450 (CYP4F8 based) = any of CYP4F8, CYP4F12, CYP4F2
References, PMID: 10791960, 10405341

Step 2. CYP4F3 20-hydroxylates LTB4
Equation: LTB4 + NADPH + H+ + O2 → NADP+ + 20OH-LTB4 + H2O
Location: endoplasmic reticulum lumen
Enzyme or catalyst: Cytochrome P450 (CYP4F3 based) [endoplasmic reticulum membrane], monooxygenase activity
Leukotriene B4 (LTB4) is formed from arachidonic acid and is a potent inflammatory mediator. LTB4's activity is terminated by formation of its omega hydroxylated metabolite, 20-hydroxyleukotriene B4 (20OH-LTB4). This deactivation can be carried out by CYP4F3 in addition to CYP4F2 (Kikuta et al. 1998).
Where:
  LTB4 = leukotriene B4(1-)
  20OH-LTB4 = 20-hydroxy-leukotriene B4(1-)
  Cytochrome P450 (CYP4F3 based) = any of CYP4F3, CYP4F2, CYP4F11, CYP4F22, CYP4A11, CYP4A22, CYP4B1
References, PMID: 9539102

Step 3. CYP4F22 20-hydroxylates TrXA3
Equation: NADPH + O2 + TrXA3 + H+ → 20OH-TrXA3 + H2O + NADP+
Location: cytosol
Enzyme or catalyst: CYP4F22 [endoplasmic reticulum membrane], monooxygenase activity
Cytochrome P450 4F22 (CYP4F22) is thought to 20-hydroxylate trioxilin A3 (TrXA3), an intermediary metabolite from the 12(R)-lipoxygenase pathway. This pathway is implicated in proliferative skin diseases. The major products of arachidonic acid in keratinocytes are 12- and 15-HETE which undergo biotransformation to products involved in skin hydration. CYP4F22 mutations can lead to autosomal recessive congenital ichthyosis (ARCI) (Lefevre et al. 2006).
Where:
  TrXA3 = (5Z,9E,12S,14Z)-8,11,12-trihydroxyicosa-5,9,14-trienoate
  20OH-TrXA3 = (5Z,9E,12S,14Z)-8,11,12,20-tetrahydroxyicosa-5,9,14-trienoic acid
References, PMID: 16436457
Follows, from another pathway: HXA3/B3 is hydrolysed to TrXA3/B3 by HXEH

Step 4. PTGIS, CYP8A1 isomerise PGH2 to PGI2
Equation: PGH2 → PGI2
Location: endoplasmic reticulum lumen
Enzyme or catalyst: PTGIS,CYP8B1 [endoplasmic reticulum membrane], prostaglandin-I synthase activity (EC 5.3.99.4)
Prostacyclin synthase (PTGIS) aka CYP8A1 mediates the isomerisation of prostaglandin H2 (PGH2) to prostaglandin I2 (PGI2) aka prostacyclin (Wada et al. 2004). This reaction is not coupled with any P450 reductase proteins nor consumes NADPH. Experiments on rats with thrombolytic models suggest endogenous MNA could be a stimulator of the COX2/PGI2 pathway and thus regulate an anti-thrombotic effect (Chlopicki et al. 2007).
Where:
  PGI2 = prostaglandin I2(1-)
  PTGIS,CYP8B1 = any of PTGIS, CYP8B1
References, PMID: 15115769, 17641676
Follows, from another pathway: PGG2 is reduced to PGH2 by PTGS1; PGG2 is reduced to PGH2 by PTGS2
Leads on, in another pathway, to: PGI2 is hydrolysed to 6k-PGF1a

Step 5. CYP4F2, 4F3 20-hydroxylate LTB4
Equation: NADPH + LTB4 + O2 + H+ → H2O + 20OH-LTB4 + NADP+
Location: cytosol
Enzyme or catalyst: Cytochrome P450 (CYP4F2/4F3 based) [endoplasmic reticulum membrane], leukotriene-B4 20-monooxygenase activity (EC 1.14.14.94)
Leukotriene B4 (LTB4) is formed from arachidonate and is a potent inflammatory mediator. LTB4's activity is terminated by formation of its omega hydroxylated metabolite, 20-hydroxyleukotriene B4 (20OH-LTB4), catalysed by CYP4F2 primarily in human liver (Jin et al. 1998) and also by CYP4F3 (Kikuta et al. 1998).
Where:
  Cytochrome P450 (CYP4F2/4F3 based) = any of CYP4F2, CYP4F3, CYP4F11, CYP4F22, CYP4A11, CYP4B1, CYP4A22, CYP4F8
References, PMID: 9539102, 9799565
Follows, from another pathway: LTA4 is hydrolyzed to LTB4
Leads on, in another pathway, to: 20oh-LTB4 is oxidised to 20cho-LTB4 by CYP4F2/4F3

Step 6. TBXAS1 isomerises PGH2 to TXA2
Equation: PGH2 → TXA2
Location: endoplasmic reticulum lumen
Enzyme or catalyst: TBXAS1 [endoplasmic reticulum membrane], thromboxane-A synthase activity (EC 5.3.99.5)
Thromboxane synthase (TBXAS1) aka CYP5A1 mediates the isomerisation of prostaglandin H2 (PGH2) to thromboxane A2 (TXA2) (Miyata et al. 2001, Chevalier et al. 2001). This reaction is not coupled with any P450 reductase proteins nor consumes NADPH.
Where:
  TXA2 = thromboxane A2(1-)
References, PMID: 7925341, 11465543
Follows, from another pathway: PGG2 is reduced to PGH2 by PTGS1; PGG2 is reduced to PGH2 by PTGS2
Leads on, in another pathway, to: TXA2 is hydrolysed to TXB2

Participating genes (12): CYP4A11, CYP4A22, CYP4B1, CYP4F11, CYP4F12, CYP4F2, CYP4F22, CYP4F3, CYP4F8, CYP8B1, PTGIS, TBXAS1

Name of the pathway: Eicosanoids
Reactome R-HSA-211979; GO: icosanoid metabolic process (GO:0006690)

Part of: Cytochrome P450 - arranged by substrate type

Arachidonic acid is metabolized via three major enzymatic pathways: cyclooxygenase, lipoxygenase, and cytochrome P450. The cytochrome P450 pathway metabolites are oxygenated metabolites of arachidonic acid.
References, PMID: 16584116, 7922394, 15102545